Organism: Homo sapiens

Regulation collected from pathway and interaction resources:
1. HSBP1 (Heat shock factor-binding protein 1) activates [this complex] [SIGNOR; PMID 29844016]

Intercellular roles and location: intracellular

Target: WASHC1+WASHC2C+WASHC3+WASHC4+WASHC5
Identifier: complex of A8K0Z3_Q12768_Q2M389_Q9Y3C0_Q9Y4E1